Programmed cell death as a defence against infection
Programmed cell death as a defence against infection. Ine Jorgensen, et al. Nat Rev Immunol. ;17(3):151-164. PMC5328506, F2

(Left) Apoptosis can be triggered via intrinsic or extrinsic pathways, including by natural killer (NK) cells and cytotoxic T lymphocyte (CTL) granzymes. These stimulate the cleavage of BID to tBID, which causes BAX and/or BAK to trigger mitochondrial outer-membrane permeabilization (MOMP), resulting in release of cytochrome C (CytC), which binds to apoptotic protease activating factor 1 (APAF1). APAF1 then oligomerizes into the apoptosome, the platform for caspase 9 activation. Either caspases 8 or 9 will cleave the effector caspases 3 and 7 into their active forms, which leads to apoptosis. (Right) Necroptosis can be triggered by DNA-sensing via ZBP1, which activates receptor-interacting protein kinase 3 (RIPK3) followed by phosphorylation of MLKL. Phosphorylated MLKL binds to the inner leaflet of the plasma membrane and forms the necroptotic pore–. (Center) In the more complex necroptotic pathway, tumour necrosis factor receptor 1 (TNFR1), Toll-like receptor 3 (TLR3)–TRIF, or TLR4–TRIF signal via RIPK1 to activate NF-κb (but RIPK1 is not required for the TRIF-type I IFN response,). RIPK1 can be thought of as a finely balanced teeter-totter with two guards: caspase 8 on one side balanced by a duo of RIPK3 and ZBP1 on the other. When TNFR1–TLR3–TLR4 signalling proceed normally, RIPK1 is “balanced” and functions as a scaffolding protein that becomes poly-ubiquitinated, and serving as a platform for signalling complex assembly driving transcriptional responses. When signalling is inhibited, for example by inhibition of cIAP1/2 pharmacologic inhibitors (with SMAC mimetics), by inhibiting TAK1, by inhibition of protein synthesis, or by blocking RIPK1 ubiquitination , or potentially by virulence factors, RIPK1 becomes “unbalanced”. RIPK1 then recruits FADD (a DD-DED adaptor) via DD-DD interactions, and FADD recruits caspase 8 via DED-DED interaction thereby triggering extrinsic apoptosis–. Successful caspase 8 activation provides negative feedback to prevent necroptosis by cleaving RIPK1 and RIPK3 in the kinase domains,. However, inhibition of caspase-8 pharmacologically or by viral virulence factors permits continued RIPK1 kinase activity, and the teeter-totter swings the other direction. RIPK1 recruits RIPK3 via RHIM-RHIM interaction, and phosphorylates it, triggering RIPK3 kinase activity and necroptosis–. Thus, RIPK1, RIPK3, and caspase 8 act as a cross guard system for TNFR1, TLR3, and TLR4. TLRs such as TLR2 that do not signal through TRIF,,,, unless longer time points are examined where TLR2-driven TNF could require caspase 8 to cause paracrine TNFR1 stimulation.

Possible Homo sapiens genes, matched automatically to the figure's text: TLR2, TLR4, TLR3, MYD88, RIPK1, ZBP1, BID, BAX, FADD, RIPK3, MLKL
